yatein biosynthesis II

Organisms with evidence: Anthriscus sylvestris
Source: PlantCyc 17.0

Identifier: PWY-7629
Pathway class: Yatein Biosynthesis
Linked pathways: (-)-yatein -> 6-methoxypodophyllotoxin biosynthesis; (-)-matairesinol -> matairesinol biosynthesis
Expected taxonomic range: Magnoliopsida
References: PMID 12956064, 20371107

Summary:
The lignan (-)-yatein is a typical component of heartwood in angiosperm trees that serves as long-term protectant against pathogen attacks and significantly contributes to the robustness, hence lifespan, of the trees [PMID 20371107]. In addition, yatein is a key intermediate in the formation of podophyllotoxin and its derivatives (see (-)-4'-desmethyl-epipodophyllotoxin biosynthesis), which are important precursors for anti-cancer drugs such as etoposide, teniposide and etopophos [PMID 15378293]. Lignans such as (-)-matairesinol and (-)-thujaplicatin have also been reported to exhibit antiradical and antioxidant properties and may have a potential as natural nutraceuticals. The biosynthetic steps from (-)-matairesinol to (-)-yatein have been elucidated in Anthriscus sylvestris, a plant rich in (-)-matairesinol and (-)-deoxypodophyllotoxin, by feeding radio-labeled lignans to young shoots [PMID 12956064]. The results propmpted a suggestion for a pathway consisting of the following steps: 5-hydroxylation of (-)-matairesinol to form (-)-thujaplicatin, O-dimethylation at positions C-4 and C-5 to generate O4,O5--dimethylthujaplicatin via 5-O-methylthujaplicatin methylenedioxy bridge formation at C3' and C4', giving rise to (-)-yatein. The first O-methylation step of the pathway, the 5-O-methylation of (-)-thujaplicatin forming 5-O-methylthujaplicatin, is catalyzed by a thujaplicatin 5-O-methyltransferase that has been isolated, cloned, purified and characterized|. The second O-methylation has been detected in the crude protein fraction of various organs (root, stem) from Anthriscus sylvestris, but the encoding gene remains to be identified. It should be noted that a fully illucidated, very different pathway for (-)-yatein biosynthesis has been characterized from Sinopodophyllum hexandrum, and is described in yatein biosynthesis I.

Reaction steps:
1. (-)-matairesinol + NADPH + H+ + dioxygen => (-)-thujaplicatin + NADP+ + H2O (EC 1.14.13; RXN-16340)
   no enzyme is linked to this step in the database
2. S-adenosyl-L-methionine + (-)-thujaplicatin => 5-O-methylthujaplicatin + S-adenosyl-L-homocysteine + H+ (EC 2.1.1.M19; RXN-16341)
   enzyme: thujaplicatin 5-O-methyltransferase [Anthriscus sylvestris], encoded by JOMT. Note: The enzymatic activity to O-methylate the 5-position of (-)-thujaplicatin forming the corresponding 5-O-methylthujaplicatin has been found and partially characterized in root, leave and stem preparations of Anthriscus sylvestris. The specific activity of the thujaplicatin 5-O-methyltransferase was highest in roots, followed by protein extracts of stem and leaves and was almost undetectable in young shoots. Utilizing a cDNA library generated from roots and young shoots of Anthriscus sylvestris and screening the library with a mixture of cDNA plant O-methyltransferases (OMT's) two Anthriscus OMT's were identified able to accept (-)-matairesinol and (-)-thujaplicatin as substrates. The cDNA encoding JTOMT was recombinant expressed in E. coli, purified to homogeneity and shown in biochemical assays to specifically methylate the 5-position of (-)-thujaplicatin forming 5-O-methylthujaplicatin.
3. S-adenosyl-L-methionine + 5-O-methylthujaplicatin => O4,O5--dimethylthujaplicatin + S-adenosyl-L-homocysteine + H+ (EC 2.1.1; RXN-16342)
   enzyme: 5-methylthujaplicatin 4-O-methyltransferase [Anthriscus sylvestris], gene not recorded. Note: The enzymatic activity to O-methylate the 4-position of 5-O-methylthujaplicatin forming the corresponding O4,O5--dimethylthujaplicatin has been found and partially characterized in root, leave and stem preparations of Anthriscus sylvestris. The specific activity of the 5-methylthujaplicatin 4-O-methyltransferase was highest in the stem, followed by protein extracts of root and was almost undetectable in leaves and young shoots. The respective gene for the 5-methylthujaplicatin 4-O-methyltransferase remains to be elucidated.
4. O4,O5--dimethylthujaplicatin + dioxygen + a reduced [NADPH-hemoprotein reductase] => (-)-yatein + an oxidized [NADPH-hemoprotein reductase] + H2O (EC 1.14.19; RXN-16343)
   no enzyme is linked to this step in the database

Genes (1): JOMT
